Organism: Rhizobium leguminosarum bv. viciae 3841
Source: RegPrecise 3
Regulator type: Transcription factor
Regulation mode: repressor
Size: 25 genes in 9 operons
Method: comparative genomics reconstruction; positions are relative to the first gene's start codon

Regulated operons:
Operon sufS2-sufB-RL2581-sufC-sufD-sufS1-PF01883-sufA
  Site: AGTTTAGAACAATTCGAAACT at -134 (score 6.6)
  sufS2 (RL2583): Cysteine desulfurase (EC 2.8.1.7)
  sufB (RL2582): ABC transporter involved in Fe-S cluster assembly, permease protein
  RL2581: hypothetical protein
  sufC (RL2580): ABC transporter involved in Fe-S cluster assembly, ATP-binding protein
  sufD (RL2579): ABC transporter involved in Fe-S cluster assembly, permease protein
  sufS1 (RL2578): Cysteine desulfurase (EC 2.8.1.7), SufS subfamily
  PF01883 (RL2577): PaaD-like protein (DUF59) involved in Fe-S cluster assembly
  sufA (RL2576): Iron binding protein SufA for iron-sulfur cluster assembly
Operon fssA
  Site: TCTTTTGAAGCATTCTAAAGA at -57 (score 5.4)
  fssA (RL0400): putative nifU-like iron-sulphur cluster scaffold protein
Operon mbfA
  Site: GATTTAGAATTATTCTAAAAT at -34 (score 6.2)
  mbfA (RL0263): membrane-bound ferritin
Operon iprA
  Site: TTCTTAAAATCATTCCAAACT at -207 (score 5.3)
  iprA (RL0322): Iron-regulated protein A precursor
Operon rirA
  Site: ATTTTGGAATTGTTCAAAACT at -67 (score 6.1)
  rirA (RL0777): Iron-responsive transcriptional regulator RirA, Rrf2 family
Operon hemA
  Site: TATCTGGAATCATTCAAAACT at -118 (score 5.4)
  hemA (RL4379): 5-aminolevulinate synthase (EC 2.3.1.37)
Operon irp6A-irp6B-irp6C
  Site: AGTTTGGAAACGCTCTAAAAC at -92 (score 4.9)
  irp6A (RL2713): Iron ABC transporter periplasmic protein
  irp6B (RL2714): Iron ABC transporter permease component
  irp6C (RL2715): Iron ABC transporter, ATP-binding protein
Operon fumA
  Site: GATTTAGACCGGTTCCAATCT at -54 (score 4.9)
  fumA (RL2703): Fumarate hydratase class I, aerobic (EC 4.2.1.2)
Operon RL1432-feuP-feuQ-lipA-cycH-cycJ-cycK-cycL
  Site: AGTCGAGAACAGTTCTAAACA at -107 (score 5.5)
  RL1432: Hypothetical signal peptide protein
  feuP (RL1433): two component transcriptional regulator
  feuQ (RL1434): two-component sensor histidine kinase
  lipA (RL1435): outer membrane lipoprotein
  cycH (RL1436): Cytochrome c heme lyase subunit CcmH
  cycJ (RL1437): Cytochrome c-type biogenesis protein, heme chaperone
  cycK (RL1438): Cytochrome c heme lyase subunit cycK
  cycL (RL1439): Cytochrome c heme lyase subunit CcmL

Regulon: Irr regulon
Biological process: Iron homeostasis
Effector: Heme
Regulator family: FUR
Regulator locus tag: RL0115, pRL110146
Regulog: Irr - Rhizobiales
